Bcl9l: innate immunity interactions
Curated in InnateDB. Organism: Mus musculus.

CTNNB1 physically interacts with Bcl9l (physical interaction). gst pull down, PMID 17052462; isothermal titration calorimetry, PMID 17052462; two hybrid, PMID 15574752; pull down, PMID 15574752
Complex of 3 interactors (physical association). x-ray crystallography, PMID 17052462